EC 2.8.2.14: bile-salt sulfotransferase

Other names: BAST I; bile acid:3'-phosphoadenosine-5'-phosphosulfate sulfotransferase; bile acid sulfotransferase I; bile salt:3'phosphoadenosine-5'-phosphosulfate:sulfotransferase; glycolithocholate sulfotransferase
Class: Transferases (EC 2.-.-.-) > Transferring sulfur-containing groups (EC 2.8.-.-) > Sulfotransferases (EC 2.8.2.-)
Reaction catalysed:
- glycolithocholate + 3'-phosphoadenylyl sulfate = glycolithocholate 3-sulfate + adenosine 3',5'-bisphosphate + H(+)
- taurolithocholate + 3'-phosphoadenylyl sulfate = taurolithocholate 3-sulfate + adenosine 3',5'-bisphosphate + H(+)
Rhea reactions: glycolithocholate + 3'-phosphoadenylyl sulfate = glycolithocholate 3-sulfate + adenosine 3',5'-bisphosphate + H(+) (RHEA:10908); taurolithocholate + 3'-phosphoadenylyl sulfate = taurolithocholate 3-sulfate + adenosine 3',5'-bisphosphate + H(+) (RHEA:14013)
Comments:
- The formation of sulfate esters of bile acids is an essential step in the prevention of toxicity by monohydroxy bile acids in many species.
- This enzyme is both a bile salt and a 3-hydroxysteroid sulfotransferase.
- In addition to the 5beta-bile acid glycolithocholate, deoxycholate, 3beta-hydroxy-5-cholenoate and dehydroepiandrosterone (3beta-hydroxyandrost-5-en-17-one) also act as substrates (see also EC 2.8.2.2 and EC 2.8.2.34).
- May be identical to EC 2.8.2.2.

Swiss-Prot proteins (6 in 4 organisms):
- Homo sapiens (Human): SULT2A1 (Q06520)
- Macaca fascicularis (Crab-eating macaque) (Cynomolgus monkey): SULT2A1 (P52842)
- Mus musculus (Mouse): Sult2a1 (P52843), Sult2a6 (B2RVI8)
- Rattus norvegicus (Rat): Sult2a1 (P15709), Sult2a6 (P22789)
